MNXR191617: phaseollin monooxygenase

Reaction: 1alpha-hydroxyphaseollone (MNXM1106811) + NAD(P) (MNXM137) + H2O (WATER) = (-)-Phaseollin (MNXM13454) + NAD(P)H (MNXM162231) + O2 (MNXM735438)
Not balanced or not checked.
Compounds:
- 1alpha-hydroxyphaseollone (MNXM1106811; metacycM:CPD-17459), C20H18O5, charge 0, SMILES CC1(C)C=CC2=C(C=CC3=C2O[C@@H]2[C@H]3COC3=CC(=O)C=C[C@@]32O)O1
- NAD(P) (MNXM137; metacycM:NAD-P-OR-NOP), C21H25N7O14P2*, charge -1, SMILES [*]O[C@@H]1[C@H](O)[C@@H](COP(=O)([O-])OP(=O)([O-])OC[C@H]2O[C@@H]([N+]3=CC=CC(C(N)=O)=C3)[C@H](O)[C@@H]2O)O[C@H]1N1C=NC2=C(N)N=CN=C21
- H2O (WATER; mnx:WATER), H2O, charge 0, SMILES [H]O[H]
- (-)-Phaseollin (MNXM13454; keggC:C10514), C20H18O4, charge 0, SMILES CC1(C)C=CC2=C(C=CC3=C2O[C@H]2C4=C(C=C(O)C=C4)OC[C@@H]32)O1
- NAD(P)H (MNXM162231; metacycM:NADH-P-OR-NOP), C21H26N7O14P2*, charge -2, SMILES [*]O[C@@H]1[C@H](O)[C@@H](COP(=O)([O-])OP(=O)([O-])OC[C@H]2O[C@@H](N3C=CCC(C(N)=O)=C3)[C@H](O)[C@@H]2O)O[C@H]1N1C=NC2=C1N=CN=C2N
- O2 (MNXM735438; chebi:15379), O2, charge 0, SMILES O=O
EC numbers: 1.14.13

The same reaction in each source database:
- MetaCyc RXN-16218 (phaseollin monooxygenase): (-)-phaseollin + NAD(P)H + H+ + dioxygen => 1alpha-hydroxyphaseollone + NAD(P)+ + H2O
- ModelSEED rxn45245 (phaseollin monooxygenase): O2 + H+ + Phaseolin + NADH-P-OR-NOP = H2O + NAD-P-OR-NOP + 1alpha-hydroxy-phaseollone
